SMAD3: innate immunity interactions
Curated in InnateDB. Organism: Homo sapiens.

- APP physically associates with SMAD3 (physical association). protein array, PMID 21832049
- CHRD physically associates with SMAD3 (physical association). coimmunoprecipitation, epithelial cell, embryonic kidney cell line, PMID 21988832
- MYD88 physically associates with SMAD3 (physical association). coimmunoprecipitation, epithelial cell, embryonic kidney cell line, PMID 21988832
- PCK2 physically associates with SMAD3 (physical association). coimmunoprecipitation, epithelial cell, embryonic kidney cell line, PMID 21988832
- PPP1R12C physically associates with SMAD3 (physical association). coimmunoprecipitation, epithelial cell, embryonic kidney cell line, PMID 21988832
- RNF31 physically associates with SMAD3 (physical association). coimmunoprecipitation, epithelial cell, embryonic kidney cell line, PMID 21988832
- SETD2 physically associates with SMAD3 (physical association). coimmunoprecipitation, epithelial cell, embryonic kidney cell line, PMID 21988832
- SMAD3 physically associates with MIR154 gene (physical association; MIR154 DNA). chromatin immunoprecipitation assay, fibroblast, lung, PMID 23043088
- SMAD3 physically associates with NOX4 promoter (physical association; NOX4 DNA). chromatin immunoprecipitation assay, fibroblast, lung cell line, PMID 24560583
- SMAD3 physically associates with SERPINE1 promoter (physical association; SERPINE1 DNA). chromatin immunoprecipitation assay, epithelial cell of lung, lung adenocarcinoma cell line, PMID 21625455
- SMAD3 physically associates with SKI (physical association). anti tag coimmunoprecipitation, epithelial cell, lung, PMID 10549282
- SMAD3 physically associates with SKI (physical association). anti tag coimmunoprecipitation, skeletal muscle myoblast, myoblast cell line, PMID 10549282
- SMAD3 physically associates with SMAD7 promoter (physical association; SMAD7 DNA). chromatin immunoprecipitation assay, epithelial cell of lung, lung adenocarcinoma cell line, PMID 21625455
- SMAD3 physically associates with SQSTM1 (physical association). coimmunoprecipitation, epithelial cell, embryonic kidney cell line, PMID 21988832
- SMAD3 physically associates with STK17B promoter (physical association). chromatin immunoprecipitation assay, epithelial cell, connective tissue, PMID 23122956
- SMAD3 physically associates with TSC22D4 (physical association). coimmunoprecipitation, epithelial cell, embryonic kidney cell line, PMID 21988832
- SMAD3 physically associates with ZC3H12A (physical association). coimmunoprecipitation, epithelial cell, embryonic kidney cell line, PMID 21988832